Pathway figure: Recent Progress in the Development of Novel Mycobacterium Cell Wall Inhibitor to Combat Drug-Resistant Tuberculosis
Paper: Recent Progress in the Development of Novel Mycobacterium Cell Wall Inhibitor to Combat Drug-Resistant Tuberculosis. Tafere Mulaw Belete. Microbiol Insights. 2022;15:11786361221099878. PMC9131376, F3

Caption: The enzymes involved in the mycolic acid biosynthetic pathway and their inhibiter.
